Possible Homo sapiens genes, matched automatically to the figure's text: HMGCS1, HMGCR, SREBF2, TP53BP2, PRKAA1, PRKAA2, PRKAB1, PRKAB2, PRKAG1, PRKAG2, PRKAG3, MAPK1, MAPK3, MAPK11, MAPK12, MAPK13, MAPK14, MAPK8, MAPK9, MAPK10, KRAS, HRAS, NRAS

Caption: The mevalonate pathway and its intersection with oncogenic signaling. The mevalonate pathway, through HMGCR, produces isoprenoid intermediates essential for the prenylation of oncogenic proteins, and its dysregulation promotes cancer cell growth and progression
Paper: Emerging roles of the metabolic regulator 3-hydroxy-3-methylglutaryl coenzyme-CoA reductase in human cancers: From biology to therapeutics. Wenfang Li, et al. Genes Dis. 2026 Jul;13(4). PMC13058981, F3
Pathway figure: Mevalonate pathway and its intersection with oncogenic signaling
